Relations of Homo sapiens IL6 in Comparative Toxicogenomics Database, through Pathway Commons (part 1 of 3)
Pathway Commons computed the links between genes from records about chemicals. Many just mean that two genes share a chemical or a treatment in the cited papers.

IL6 catalyses a step that precedes the step catalysed by ABCB1 [PMID 15290871]; AKR1C3 [PMID 19010312, 20036328]; APOA1 [PMID 20621171]; CGB3 [PMID 22429990]; CGB5 [PMID 22429990]; CGB8 [PMID 22429990]; CYP19A1 [PMID 9435150, 16024248, 16030167, 16054388, 16569475, 21259292 and 2 more]; CYP2C19 [PMID 9714305]; FSHB [PMID 17028438, 18535249, 29273543]; HSD17B1 [PMID 16054388, 18855374]; HSD17B12 [PMID 16166196, 17280614, 17641292]; HSD17B2 [PMID 16054388]; HSD17B4 [PMID 16054388]; HSD17B7 [PMID 16054388]; IGF2 [PMID 24055520]; IL1A [PMID 2458983, 20471814]; IL1B [PMID 12690112, 19961840, 20621171, 23318726]; LDLR [PMID 12107554, 20621171]; TGFB1 [PMID 18635743].
IL6 changes the state of A1BG [PMID 10409724, 15010462, 16513158, 20471814, 21333594, 23896426]; A2M [PMID 16513158, 20471814, 21333594, 23896426]; ACACA; ADRB2 [PMID 11752207, 16513158, 16567806, 20471814, 21333594]; AGT [PMID 16513158, 20471814, 21333594, 23896426]; AHR [PMID 18180859, 25133672, 26911440, 29724254, 32376357]; AHSG [PMID 16513158, 20471814, 21333594, 23896426]; AKT1; ALB [PMID 16513158, 17034863, 20471814, 21333594, 23896426]; ALDOA [PMID 14534351, 16513158, 20471814, 21333594]; ALG2 [PMID 16513158, 18997320, 20471814, 21333594]; AMBP [PMID 16513158, 20471814, 21333594, 23896426]; APCS [PMID 16513158, 20471814, 21333594, 23896426]; APLP1 [PMID 16513158, 20471814, 21333594, 24855651]; APLP2 [PMID 16513158, 20471814, 21333594, 24855651]; APOA1 [PMID 16513158, 20471814, 20621171, 21333594, 23896426]; APOA2 [PMID 16513158, 20471814, 21333594, 23896426]; APOA4 [PMID 16513158, 20471814, 21333594, 23896426]; APOB [PMID 16513158, 20471814, 21333594, 23896426]; APOE [PMID 16513158, 20471814, 21333594, 23896426]; APOL1 [PMID 16513158, 20471814, 21333594, 23896426]; APP [PMID 15699049, 16266835, 16325427, 16404590, 16513158, 16648635 and 6 more]; AR [PMID 12676605, 12970580, 24555532, 25133672, 26911440, 33049310]; AREG [PMID 22820758, 23159501, 23548138, 25133672, 26911440]; ARG1 [PMID 15248756, 18802628, 24576911].
IL6 changes the state of ARNT [PMID 11739637, 16513158, 20471814, 21333594]; ASPA [PMID 16513158, 17027983, 17194761, 20471814, 21333594]; ATF6 [PMID 19675143, 20554909, 25133672, 26911440]; ATP5PF [PMID 12690112, 15949477, 19961840, 20621171, 23318726]; ATXN3 [PMID 16513158, 17300980, 20471814, 21333594]; BAK1 [PMID 25133672, 26911440, 28189646]; BCL2 [PMID 12690112, 17136320, 19961840, 20621171, 23318726]; BCL2L1 [PMID 25133672, 26911440, 28189646]; BDKRB1 [PMID 11880373, 16513158, 20471814, 21333594]; BID [PMID 12576300, 12690112, 16513158, 16606632, 17265450, 19464277 and 8 more]; C1QB [PMID 16513158, 20471814, 21333594, 23896426]; C1QC [PMID 16513158, 20471814, 21333594, 23896426]; C1R [PMID 16513158, 20471814, 21333594, 23896426]; C1S [PMID 16513158, 20471814, 21333594, 23896426]; C3 [PMID 16513158, 20471814, 21333594, 23896426]; C4B [PMID 16513158, 20471814, 21333594, 23896426]; C4BPA [PMID 16513158, 20471814, 21333594, 23896426]; C4BPB [PMID 16513158, 20471814, 21333594, 23896426]; C5 [PMID 16513158, 20471814, 21333594, 23896426]; C6 [PMID 16513158, 20471814, 21333594, 23896426]; C8A [PMID 16513158, 20471814, 21333594, 23896426]; C8B [PMID 16513158, 20471814, 21333594, 23896426]; C8G [PMID 16513158, 20471814, 21333594, 23896426]; CASP1 [PMID 25133672, 26911440, 28814068, 30878009, 31313453, 31836503 and 3 more]; CASP3 [PMID 12690112, 16472982, 16513158, 16799065, 16946128, 19464277 and 26 more].
IL6 changes the state of CASP9 [PMID 16513158, 19675143, 20471814, 21333594, 24576911, 25133672 and 5 more]; CCL2 [PMID 10359894, 10919993, 17618502, 20026096, 20801209, 21652769 and 5 more]; CCL5 [PMID 10359894, 10919993, 25133672, 26911440, 32487172]; CCND1; CCS [PMID 15736924, 16513158, 20471814, 21333594]; CDH1 [PMID 16513158, 16844947, 20471814, 21333594]; CDKN2A [PMID 25133672, 26911440, 31551408]; CES1 [PMID 16282638, 20621171]; CFB [PMID 16513158, 20471814, 21333594, 23896426]; CFH [PMID 16513158, 20471814, 21333594, 23896426]; CFI [PMID 16513158, 20471814, 21333594, 23896426]; CLU [PMID 16513158, 20471814, 21333594, 23896426]; CP [PMID 16513158, 20471814, 21333594, 23896426]; CPN1 [PMID 16513158, 20471814, 21333594, 23896426]; CPN2 [PMID 16513158, 20471814, 21333594, 23896426]; CRP [PMID 19675143, 25133672, 26911440]; CSF2 [PMID 8398164, 10051702, 10645887, 11694458, 17618502, 19460412 and 9 more]; CSF3 [PMID 20026096, 25133672, 26911440]; CSNK2A1 [PMID 16513158, 20471814, 21333594, 22317921]; CTNNB1 [PMID 16513158, 16844947, 20471814, 21333594]; CXCL1 [PMID 23638009, 25133672, 25219656, 26911440, 27377055, 28555929 and 1 more]; CXCL8 [PMID 8398164, 8584542, 10051702, 10359894, 10919993, 15744755 and 42 more]; CYP19A1 [PMID 16039845]; CYP1A1 [PMID 18180859, 25133672, 26911440, 27966929, 29724254, 32376357]; CYP1A2 [PMID 27966929].
IL6 changes the state of CYP1B1 [PMID 19563207, 27966929]; CYP3A4 [PMID 27966929]; DCD [PMID 16513158, 20471814, 21333594, 23896426]; DNMT1 [PMID 25133672, 26911440, 31551408]; DNMT3B [PMID 25133672, 26911440, 31551408]; DSP [PMID 16513158, 20471814, 21333594, 23896426]; EEF1A1 [PMID 14534351, 16513158, 20471814, 21333594]; ELANE [PMID 20621171, 25920576]; ENO1 [PMID 14534351, 16513158, 20471814, 21333594]; EP300 [PMID 17395887, 25133672, 26911440]; ERBB2 [PMID 30137596]; EREG [PMID 25133672, 26911440, 29703138]; ESR1 [PMID 9048584, 11162928, 11518614, 11944962, 12127041, 12598185 and 18 more]; ESR2 [PMID 11518614, 19913605, 33049310]; EZH2 [PMID 25133672, 26911440, 31551408]; F12 [PMID 16513158, 20471814, 21333594, 23896426]; F13B [PMID 16513158, 20471814, 21333594, 23896426]; F2 [PMID 16513158, 20471814, 21333594, 23896426]; FCN3 [PMID 16513158, 20471814, 21333594, 23896426]; FGA [PMID 16513158, 20471814, 21333594, 23896426]; FGF2 [PMID 25133672, 26911440, 31026735]; FN1 [PMID 16513158, 20471814, 21333594, 23896426]; FOS [PMID 22561169, 24576911]; GAPDH [PMID 14534351, 16513158, 20471814, 21333594]; GCLC [PMID 16513158, 20471814, 21333594].
IL6 changes the state of GH1 [PMID 12915731, 16513158, 20471814, 21333594]; GLRA1 [PMID 16513158, 16842826, 20471814, 21333594]; GSN [PMID 16513158, 20471814, 21333594, 23896426]; GUCY1A1 [PMID 22171090, 24576911]; GUCY1B1 [PMID 22171090, 24576911]; HBA1 [PMID 16513158, 20471814, 21333594, 23896426]; HBA2 [PMID 16513158, 20471814, 21333594, 23896426]; HBB [PMID 16513158, 20471814, 21333594, 23896426]; HBEGF [PMID 12972402, 16513158, 20471814, 21333594]; HDAC1 [PMID 16439135, 16513158, 20471814, 21333594, 24576911, 34800614]; HDAC3 [PMID 24576911, 34800614]; HDAC4 [PMID 16439135, 16513158, 20471814, 21333594]; HDAC8 [PMID 16513158, 16681389, 20471814, 21333594]; HIF1A [PMID 11739637, 16513158, 20471814, 21333594]; HMOX1 [PMID 16513158, 17244614, 20471814, 21333594]; HP [PMID 16513158, 20471814, 21333594, 23896426]; HPR [PMID 16513158, 20471814, 21333594, 23896426]; HPX [PMID 16513158, 20471814, 21333594, 23896426]; HRG [PMID 16513158, 20471814, 21333594, 23896426]; HRNR [PMID 16513158, 20471814, 21333594, 23896426]; HSF1 [PMID 16460681, 16513158, 17244614, 20471814, 21333594]; HSPA1A [PMID 16460681, 16513158, 17244614, 19675143, 20471814, 21333594 and 2 more]; ICAM1 [PMID 16513158, 16606632, 20471814, 21333594]; IDH3A [PMID 16737955, 24576911]; IDH3G [PMID 16737955, 24576911].
IL6 changes the state of IFNG [PMID 16513158, 17150331, 19159656, 20471814, 21333594, 25133672 and 4 more]; IGF1 [PMID 9648927, 16513158, 20471814, 21333594]; IGF1R [PMID 9648927, 16513158, 20471814, 21333594]; IGF2 [PMID 9648927, 16513158, 20471814, 21333594]; IGFALS [PMID 16513158, 20471814, 21333594, 23896426]; IGH [PMID 16513158, 20471814, 21333594, 23896426]; IGHA1 [PMID 16513158, 20471814, 21333594, 23896426]; IGHG1 [PMID 16513158, 20471814, 21333594, 23896426]; IGHG4 [PMID 16513158, 20471814, 21333594, 23896426]; IGHM [PMID 16513158, 20471814, 21333594, 23896426]; IGK [PMID 16513158, 20471814, 21333594, 23896426]; IGKV1-17 [PMID 16513158, 20471814, 21333594, 23896426]; IGKV3-20 [PMID 16513158, 20471814, 21333594, 23896426]; IGKV3D-15 [PMID 16513158, 20471814, 21333594, 23896426]; IGL [PMID 16513158, 20471814, 21333594, 23896426]; IGLV3-21 [PMID 16513158, 20471814, 21333594, 23896426]; IKBKB [PMID 16513158, 17029595, 20471814, 21333594]; IL10 [PMID 16513158, 17150331, 17618502, 20471814, 21333594, 23638009 and 4 more]; IL13 [PMID 25133672, 26911440, 32725971, 36549504]; IL17A [PMID 25133672, 26911440, 31086988, 35670047]; IL18 [PMID 17630318, 25133672, 26911440]; IL1A [PMID 21818627, 23962744, 25133672, 26911440, 28341207, 29103985]; IL1B [PMID 2107032, 8980878, 9368606, 15744755, 16513158, 17618502 and 25 more]; IL2 [PMID 12690112, 19961840, 20621171, 22429591, 23318726]; IL24 [PMID 25133672, 26911440, 29703138].
IL6 changes the state of IL3 [PMID 1530641, 16513158, 20471814, 21333594]; IL4 [PMID 19159656, 23618096, 25133672, 26911440]; IL5 [PMID 25133672, 26588473, 26911440, 32725971]; IL6ST [PMID 16513158, 16606632, 20471814, 20542334, 21333594]; IL7 [PMID 20026096, 25133672, 26911440]; INS [PMID 16362452, 16513158, 16969698, 20471814, 21333594, 24576911 and 1 more]; ITIH1 [PMID 16513158, 16768462, 20471814, 21333594, 23896426, 24576911]; ITIH2 [PMID 16513158, 16768462, 20471814, 21333594, 23896426, 24576911]; ITIH3 [PMID 16513158, 20471814, 21333594, 23896426]; ITIH4 [PMID 16513158, 20471814, 21333594, 23896426]; JAK1; JAK2 [PMID 20542334]; JCHAIN [PMID 16513158, 20471814, 21333594, 23896426]; JUN [PMID 22561169, 24576911]; JUP [PMID 16513158, 20471814, 21333594, 23896426]; KDM2A [PMID 25133672, 26911440, 31551408]; KLK3 [PMID 16513158, 17253189, 20471814, 21333594]; KLKB1 [PMID 16513158, 20471814, 21333594, 23896426]; KNG1 [PMID 16513158, 20471814, 21333594, 23896426]; KRT1 [PMID 16513158, 20471814, 21333594, 23896426]; KRT10 [PMID 16513158, 20471814, 21333594, 23896426]; KRT14 [PMID 16513158, 20471814, 21333594, 23896426]; KRT16 [PMID 16513158, 20471814, 21333594, 23896426]; KRT2 [PMID 16513158, 20471814, 21333594, 23896426]; KRT5 [PMID 16513158, 20471814, 21333594, 23896426].
IL6 changes the state of KRT6A [PMID 16513158, 20471814, 21333594, 23896426]; KRT9 [PMID 16513158, 20471814, 21333594, 23896426]; LATS1 [PMID 16513158, 20471814, 21333594, 35027733]; LATS2 [PMID 16513158, 20471814, 21333594, 35027733]; LBP [PMID 16513158, 20471814, 21333594, 23896426]; LYZ [PMID 25133672, 26911440, 31301536]; MAP2K1 [PMID 7871433, 8388392, 8934572, 9488469, 9632795, 10409724 and 2 more]; MAP2K2 [PMID 8388392]; MAPK1 [PMID 8388392, 17219378, 20523338, 34036453]; MAPK3 [PMID 7871433, 8388392, 8934572, 9488469, 9632795, 10409724 and 5 more]; MDM2 [PMID 16513158, 16965791, 20471814, 21333594]; MDM4 [PMID 16513158, 16965791, 20471814, 21333594]; MGMT [PMID 12549918, 12974631, 16513158, 20471814, 21333594]; MID1 [PMID 16513158, 16529770, 20471814, 21333594]; MMP1 [PMID 19337515, 25133672, 26911440, 29731195]; MMP2 [PMID 11929863, 12690112, 17561096, 19961840, 20621171, 23318726 and 4 more]; MMP3 [PMID 12972402, 16513158, 20471814, 21333594]; MMP9 [PMID 16513158, 16606632, 17137715, 20471814, 21333594, 25133672 and 3 more]; MT1A [PMID 10548558, 16513158, 20329713, 20471814, 21333594, 22242602]; MT2A [PMID 1459136, 11087412, 15698955, 16460681, 16513158, 17224279 and 3 more]; MT3 [PMID 11087412, 11994011, 12081484, 12220637, 12405537, 12911326 and 10 more]; MTF1 [PMID 1459136, 16460681, 16513158, 20471814, 21333594, 21883094]; MUC5AC [PMID 25133672, 26911440, 29787794]; NCOA1 [PMID 23383871]; NFKB1 [PMID 16890772, 25133672, 26911440].
IL6 changes the state of NFKBIA [PMID 16513158, 17029595, 20471814, 21333594]; NME1 [PMID 14534351, 16513158, 20471814, 21333594]; NOTCH1 [PMID 25133672, 26911440, 33159583]; NR1H4 [PMID 19445040, 30876886]; NR1I2 [PMID 21291553, 33049310]; NRIP1 [PMID 23383871]; ORM2 [PMID 16513158, 20471814, 21333594, 23896426]; P4HB [PMID 14534351, 16513158, 20471814, 21333594]; PARP1 [PMID 12690112, 15966574, 16472982, 16513158, 16799065, 19961840 and 17 more]; PDGFB [PMID 25133672, 26911440, 28189646]; PDIA3 [PMID 14534351, 16513158, 20471814, 21333594]; PGLYRP2 [PMID 14506276, 16513158, 20471814, 21333594, 23896426]; PLG [PMID 16513158, 20471814, 21333594, 23896426]; PON1 [PMID 16513158, 20471814, 21333594, 23896426]; PRDX1 [PMID 14534351, 16513158, 20471814, 21333594]; PRKAA1; PRKCD [PMID 24576911]; PRL [PMID 6197504, 24576911]; PRLR [PMID 6197504, 12915731, 16513158, 20471814, 21333594, 24576911]; PRNP [PMID 12690112, 19697239, 19961840, 20621171, 23318726]; PSPH [PMID 14534351, 16513158, 20471814, 21333594]; PTGS2 [PMID 17395887, 25133672, 26911440]; PTK2 [PMID 11933051, 12107073, 12690112, 15966574, 16124896, 16513158 and 34 more]; PZP [PMID 16513158, 20471814, 21333594, 23896426]; RB1.
IL6 changes the state of RELA [PMID 16890772, 21665565, 25133672, 26911440, 29329563]; RPS6KB1; S100A2 [PMID 16513158, 17050004, 17239974, 20471814, 21333594]; S100A7 [PMID 16513158, 20471814, 21333594, 23896426]; S100A8 [PMID 16513158, 17050004, 20471814, 21333594]; S100A9 [PMID 16513158, 17050004, 20471814, 21333594]; SELENOP [PMID 16513158, 20471814, 21333594, 23896426]; SEMG1 [PMID 16513158, 16582407, 20471814, 21333594]; SEMG2 [PMID 16513158, 17253189, 20471814, 21333594]; SERPINA1 [PMID 16513158, 20471814, 21333594, 23896426]; SERPINA3 [PMID 16513158, 20471814, 21333594, 23896426]; SERPINA4 [PMID 16513158, 20471814, 21333594, 23896426]; SERPINA5 [PMID 16513158, 17253189, 20471814, 21333594]; SERPINA6 [PMID 16513158, 20471814, 21333594, 23896426]; SERPIND1 [PMID 16513158, 20471814, 21333594, 23896426]; SHBG [PMID 16513158, 20471814, 21333594, 23896426, 25349334]; SIVA1 [PMID 16513158, 16683188, 20471814, 21333594]; SLC15A1 [PMID 16513158, 20471814, 21333594, 21712612]; SLC1A2 [PMID 24576911, 34800614]; SLC39A7 [PMID 16513158, 20471814, 21333594, 22317921]; SLC5A1 [PMID 16513158, 20073493, 20471814, 21333594]; SLCO1B1 [PMID 30876886, 31254566]; SNCA [PMID 24576911, 25416158]; SOD1 [PMID 16513158, 16583143, 17888947, 19325915, 20471814, 21333594 and 1 more]; SP1 [PMID 16513158, 20073493, 20471814, 21333594].
IL6 changes the state of SREBF1 [PMID 20621171, 30140005]; STAT1 [PMID 1281555, 7510216, 7512451, 7514165, 7537214, 7690989 and 11 more]; STAT3 [PMID 7510216, 7512451, 7537214, 7678052, 8140422, 8164674 and 23 more]; STAT5A [PMID 18638462]; STAT5B [PMID 18638462]; TAB1 [PMID 16879102, 24576911]; TET1 [PMID 25133672, 26911440, 31551408]; TF [PMID 8782865, 16513158, 17034863, 18546093, 20471814, 21333594 and 2 more]; TGFA [PMID 22820758, 24555532, 25133672, 26911440]; TGFB1 [PMID 11216681, 15744755, 25133672, 26911440]; TGFB2; THRB [PMID 33049310]; TIMP1 [PMID 25133672, 26911440, 29716632, 31743964]; TNF [PMID 2107032, 8398164, 8886760, 8980878, 9363475, 10919993 and 39 more]; TNFAIP3 [PMID 16513158, 20471814, 21035309, 21333594]; TNFAIP6 [PMID 16768462, 24576911]; TP53 [PMID 12690112, 16513158, 16768444, 16909841, 17136320, 17327663 and 6 more]; TP73 [PMID 16513158, 17170001, 20471814, 21333594]; TPI1 [PMID 14534351, 16513158, 20471814, 21333594]; TRAF1 [PMID 16513158, 20471814, 21035309, 21333594]; TSLP [PMID 18049884, 25133672, 26911440, 31743964]; TTR [PMID 16513158, 17630783, 20471814, 21333594, 23896426]; TUFM [PMID 14534351, 16513158, 20471814, 21333594]; VEGFA [PMID 16513158, 16606632, 17630318, 20471814, 21333594, 25133672 and 3 more]; VTN [PMID 16513158, 20471814, 21333594, 23896426].
IL6 changes the state of XPA [PMID 10783332, 15265038, 16513158, 17512921, 20471814, 21333594 and 1 more]; YY1 [PMID 24576911, 34800614].
IL6 controls consumption of 4-nitrophenol [PMID 8531136]; ethanol [PMID 19961840, 20621171, 23318726].
IL6 controls expression of ABCB1 [PMID 29341321]; ABCC1 [PMID 29341321]; ACTA2 [PMID 31128153]; ALB [PMID 20621171]; AR; ATG5; BAX [PMID 18638462, 29341321]; BCL2 [PMID 18638462, 29341321]; BCL2L1 [PMID 18638462]; BIN1; BIRC5; BUD23 [PMID 17621267]; CCL2 [PMID 18215484]; CCN2; CCND1 [PMID 18638462, 22394507]; CCR7 [PMID 18952292]; CDH1 [PMID 24004609, 31128153]; CDH2 [PMID 24004609, 31128153]; CDX2; CFTR; CISH; CLDN2; COL1A1; CREBBP; CRP.
IL6 controls expression of CYP1B1 [PMID 31515600]; DNMT1 [PMID 17621267]; ENO2; EZH2 [PMID 31128153]; FABP4 [PMID 18316168]; HAMP; HIF1A; HNF1A; HOTAIR [PMID 31128153]; ICAM1 [PMID 29329563]; IL10 [PMID 20580464]; IL12A; IL1B [PMID 18316168]; IL1R2 [PMID 18316168]; KLK3; LEP [PMID 18316168]; MIR122 [PMID 17621267]; MIR145 [PMID 17621267]; MIR182 [PMID 17621267]; MIR198 [PMID 17621267]; MIR200C [PMID 23824089]; MIR21 [PMID 24004609, 26101800]; MIR27B [PMID 31515600]; MIR370 [PMID 17621267]; MIR99A [PMID 17621267].
IL6 controls expression of MMP2; MMP9; MT1X; MT2A [PMID 28507149]; MUC1 [PMID 18952292]; MYC; NCOA2; NQO1 [PMID 23541843]; NR3C1; PTEN [PMID 17219378]; PTGS2; SAA1; SAA2; SLC30A10; SLC39A1; SLC39A14; SOCS1; SOCS3 [PMID 25740948, 31748929]; SOD2; SPP1; STAT3 [PMID 19595669]; TGFB1; TGFB2; TP53 [PMID 18042465]; TUBB3.
IL6 controls expression of VEGFA [PMID 18638462]; VIM [PMID 24004609, 31128153]; XAF1 [PMID 28507149].
IL6 controls production of Zinc deficiency [PMID 16513158, 21333594]; estrone; lipid [PMID 20621171]; nitrogen dioxide [PMID 24056475]; reactive oxygen species [PMID 12690112, 19961840, 20621171, 23318726].
IL6 has its expression controlled by ACE2 [PMID 26862037]; ACSL4 [PMID 32593899]; ADIPOQ [PMID 22156343]; ADM2 [PMID 34434487]; AGT; AHR [PMID 20106948, 20511231, 21104991, 23396138]; AKT1; ALB [PMID 24161433, 33841860]; ANXA1 [PMID 21777521]; APP; AR [PMID 14532843]; ARNT [PMID 20511231]; ATF2 [PMID 10037779, 26763395]; ATF3 [PMID 28185985, 34364923]; BID [PMID 20506652]; BRD4 [PMID 24759736]; C3; C5; CAV1 [PMID 33469865, 35349355]; CBR1 [PMID 25818598]; CFD [PMID 22832039]; CFTR [PMID 33206642]; CREBBP [PMID 24771768]; CSF3 [PMID 35798096]; CTNNB1 [PMID 34434487].
IL6 has its expression controlled by CXCL10 [PMID 28924041]; CXCL16 [PMID 34653535]; EDN1; EGFR [PMID 31773452]; EGR1 [PMID 29787794]; ELAVL1 [PMID 32968928]; ENTPD1 [PMID 24793913]; ERBB2 [PMID 31773452]; ESR1 [PMID 24771768, 27576059]; ESR2; F2; F2RL1 [PMID 26160521]; FGB [PMID 19750100]; FOXO3 [PMID 33146789]; FSCN1 [PMID 22102721]; GBA1 [PMID 24951586]; GPER1 [PMID 28466560]; GPR4 [PMID 32370492]; HDAC1 [PMID 20511231]; HDAC3 [PMID 20511231]; HDAC9 [PMID 36322813]; HIPK1 [PMID 36052886]; HMGB1 [PMID 22014880]; HMOX1 [PMID 19608869, 20131233]; HOTAIR [PMID 32968928].
IL6 has its expression controlled by HOXA-AS2 [PMID 32048402]; HRH1 [PMID 11238657, 21255012]; HTR2A [PMID 11076827]; IFNA2 [PMID 12560223]; IFNG [PMID 15135318, 15779068, 19232345, 21572044, 21878375, 29501766 and 5 more]; IL10 [PMID 1744584, 1940369, 1940799, 7594602, 7902377, 8102388 and 13 more]; IL13 [PMID 15869882]; IL17A [PMID 29501574]; IL1A; IL1B [PMID 20106948, 20511231, 21878375]; IL1RN [PMID 8520508, 20511231, 32316988]; IL33; IL4 [PMID 15869882]; INS [PMID 28628672]; IRF5 [PMID 28924041]; KDM4B [PMID 26519613]; KEAP1 [PMID 23906629]; KLF5 [PMID 30639269]; KPNA4 [PMID 34427876]; LCK [PMID 17078813]; LCN2 [PMID 24570342]; LIN28B [PMID 30172002]; LINC00943 [PMID 34427876]; LY96 [PMID 28063877, 29111459]; MAP2K1 [PMID 18209571].
IL6 has its expression controlled by MAP2K3 [PMID 18209571]; MAPK14 [PMID 20143454, 23851002]; MAVS [PMID 27183587]; MEG3 [PMID 35006638]; MET; METTL3 [PMID 35363433]; MFN2 [PMID 32593899]; MIR106B [PMID 32048402]; MIR125A [PMID 33952798]; MIR142 [PMID 34427876]; MIR145 [PMID 30639269]; MIR218-2 [PMID 28864214]; MIR22 [PMID 28161397]; MIR26A1 [PMID 30402207]; MIR29A [PMID 36174668]; MIR326 [PMID 32968928]; MIR335 [PMID 36052886]; MIR337 [PMID 34697729]; MIR491 [PMID 25196641]; MIR6515 [PMID 35798096]; MIRLET7D [PMID 30172002]; MIRLET7G [PMID 30172002]; MT1A [PMID 18215484, 18316168]; NCOA2 [PMID 24771768]; NCOA3 [PMID 24771768].
IL6 has its expression controlled by NEAT1 [PMID 31228597, 34508910]; NFE2L2 [PMID 19608869, 22493042, 22736252]; NFKB1 [PMID 2183031, 2405250, 8007951, 8234276, 8290595, 8617720 and 13 more]; NFKBIA [PMID 10072544]; NLRP10 [PMID 29501574]; NMNAT1 [PMID 24771768]; NOG [PMID 27188386]; NR3C1 [PMID 8290595, 16243974]; NTN1; OLR1 [PMID 34653535]; OSM; PLD1 [PMID 26763395]; PTEN [PMID 22532600]; PTHLH [PMID 25035110]; RCOR1 [PMID 24771768]; RELA [PMID 2183031, 2405250, 8007951, 8234276, 8290595, 8617720 and 16 more]; RIGI [PMID 27183587]; RIPK3 [PMID 34474091]; SCARB1 [PMID 34653535]; SCGB1A1 [PMID 33012733]; SIRT1 [PMID 20463039, 23199342, 37436358]; SIRT3 [PMID 27125970]; SIRT6 [PMID 33952798]; SKP2 [PMID 34697729]; SMARCA4 [PMID 21104991].
IL6 has its expression controlled by SMIM20 [PMID 32017913]; SMPD1 [PMID 24951586]; SNCA; SNHG14 [PMID 34529319]; SOS1-IT1 [PMID 35279586]; STAT3 [PMID 8621622, 8668165, 11104795, 11278729, 11960372, 15116091 and 17 more]; TAC1; TGFB1 [PMID 20844194]; THRA [PMID 32223187]; TLR3 [PMID 30341573, 33161052]; TLR4 [PMID 27183587, 34673087, 36350155]; TNF [PMID 11336536, 16173061, 18434080, 18704935, 19589100, 21146893 and 3 more]; TNFAIP6 [PMID 24912639, 26313688]; TNFRSF1A [PMID 28864214]; TNFSF10 [PMID 19509267]; TP53 [PMID 20803015]; TRAF6 [PMID 16399790]; TRPV1 [PMID 17306835]; ZNF644 [PMID 36052886].
IL6 has its state changed by A1CF [PMID 23263486, 36850003]; ABCB1 [PMID 15112361, 15630180, 16426496, 16532021, 17191106, 17433488 and 10 more]; ABCC1 [PMID 12018890, 12485947, 12504668, 15498506, 15561710, 15845416 and 11 more]; ABCC11 [PMID 16321374, 19727391, 20718756, 24444433, 27605418]; ABCC2 [PMID 8584542, 11216681, 15744755, 15864128, 16321374, 17301066 and 46 more]; ABCC4 [PMID 15454390, 16321374, 19727391, 21483698, 24444433, 27605418 and 1 more]; ABCG2 [PMID 16321374, 17032904, 17079650, 18829547, 19232821, 19727391 and 6 more]; ABL1 [PMID 16849647, 29452068]; ACE [PMID 14738173, 15379866, 20388727, 21533553, 21803157]; ACHE [PMID 20564181, 30080993]; ADCYAP1 [PMID 16134523, 17000234, 19926922, 22546503]; ADCYAP1R1 [PMID 16134523, 17000234, 19926922, 22546503]; ADIPOQ [PMID 12538720, 15528032, 15983630, 16134523, 17000234, 17266178 and 7 more]; ADRB2 [PMID 15379866, 17369603, 20388727, 21533553, 21803157]; AGL [PMID 14766238, 15304054, 15528032, 17665966, 21682256, 22036992 and 9 more]; AGT; AGTR1 [PMID 11216681, 15744755, 17301066, 17450221, 17618502, 17630318 and 40 more]; AHR [PMID 8738555, 14766238, 15304054, 15528032, 17665966, 21682256 and 10 more]; AKR1C3 [PMID 9378980, 10022265, 12538720, 15528032, 15983630, 16317058 and 16 more]; AKR1C4 [PMID 16134523, 17000234, 21570127, 22546503]; AKR7A2 [PMID 9378980, 10022265, 17079650, 19457452, 19706323, 21910479 and 6 more]; ALAD [PMID 7524564, 15345140, 16462769, 18006204, 19019021, 19183270 and 20 more]; ALB [PMID 9378980, 10022265, 11961005, 15640375, 16612254, 19457452 and 6 more]; ALDH16A1 [PMID 21983786, 36850003]; ALDH1A1 [PMID 17763283, 27793605].
IL6 has its state changed by ALDH1A2 [PMID 10862743, 12547725, 16166285, 16368932, 16818722, 16982809 and 4 more]; ALDH1A3 [PMID 16207763, 16836633, 17473173, 17526768, 17763283, 18831967 and 1 more]; ALOX5 [PMID 9378980, 10022265, 10698703, 12629151, 19118273, 19457452 and 6 more]; ANXA1 [PMID 15379866, 20388727, 21533553, 21777521, 21803157]; AOC3 [PMID 9378980, 10022265, 16081681, 19457452, 19706323, 24759736 and 4 more]; APP [PMID 9378980, 10022265, 11216681, 12192006, 15744755, 17301066 and 51 more]; AQP9 [PMID 15336539, 16968895, 19100828, 23563754, 24140498, 25196641 and 2 more]; ARID5B [PMID 16321374, 19727391, 24444433, 24712521, 27605418]; AS3MT [PMID 22868225, 22955273, 24140498, 25194983, 25349987, 29859237]; ATF3 [PMID 29102675, 34364923]; ATOX1 [PMID 2107032, 23285694, 32278528]; ATP7A [PMID 2107032, 9378980, 10022265, 11350187, 14985339, 15467011 and 16 more]; ATP7B [PMID 2107032, 16549536, 17079650, 23285694, 24368744, 24522273 and 1 more]; ATXN2 [PMID 23263486, 36850003]; B3GNT4 [PMID 23263486, 36850003]; BACE1-AS [PMID 35481549]; BAZ1B [PMID 23263486, 36850003]; BCHE [PMID 20564181, 30080993]; BCR [PMID 16849647, 29452068]; BGN [PMID 17079650, 35234341]; BICD1 [PMID 11216681, 15744755, 17301066, 17450221, 17618502, 17630318 and 40 more]; BMI1 [PMID 17079650, 21445297]; BMP15 [PMID 12538720, 15528032, 15983630, 17266178, 17532054, 19401270 and 4 more]; BMP2 [PMID 12538720, 15528032, 15983630, 16134523, 17000234, 17266178 and 8 more]; CA1 [PMID 16606632, 23720494].
IL6 has its state changed by CAT [PMID 7491977, 9378980, 9825118, 10022265, 10899936, 11216681 and 68 more]; CD247 [PMID 12753408, 24792400]; CD28 [PMID 12753408, 24792400]; CD36 [PMID 21075133, 35380827]; CD3D [PMID 12753408, 24792400]; CD3E [PMID 12753408, 24792400]; CD3G [PMID 12753408, 24792400]; CDH13 [PMID 11216681, 15744755, 17301066, 17450221, 17618502, 17630318 and 40 more]; CDIP1 [PMID 35481549]; CES1 [PMID 20436887, 21049984, 21457203]; CES2 [PMID 8930175, 20436887, 20564181, 21049984, 21457203]; CGA [PMID 12538720, 15528032, 15983630, 16134523, 17000234, 17266178 and 10 more]; CGB3 [PMID 8263139, 12538720, 15528032, 15983630, 16085667, 16134523 and 25 more]; CGB5 [PMID 8263139, 12538720, 15528032, 15983630, 16085667, 16134523 and 25 more]; CGB8 [PMID 8263139, 12538720, 15528032, 15983630, 16085667, 16134523 and 25 more]; CLDN3 [PMID 2107032, 23053666, 23285694]; CLDN4 [PMID 2107032, 23053666, 23285694]; COMT [PMID 12538720, 15288375, 15528032, 15983630, 17266178, 17532054 and 4 more]; CRH [PMID 2831029, 8888355, 16134523, 16255036, 17000234, 17170093 and 2 more]; CSF2 [PMID 9378980, 10022265, 19457452, 19706323, 24759736, 26372664 and 4 more]; CSF3 [PMID 22940758, 24140498, 25196641, 30612216]; CX3CL1 [PMID 16134523, 17000234, 18292196, 22546503]; CXCL8 [PMID 16002475, 17079650, 22404339, 28238931, 29787794, 31748929]; CYP11A1 [PMID 11502818, 15819722, 16134523, 17000234, 22546503]; CYP11B1 [PMID 16054388, 16255036, 19900470, 22172629].
IL6 has its state changed by CYP19A1 [PMID 9435150, 12538720, 15528032, 15983630, 16024248, 16030167 and 12 more]; CYP1A1 [PMID 9378980, 10022265, 11216681, 12538720, 15276085, 15528032 and 75 more]; CYP1A2 [PMID 1302044, 9378980, 10022265, 11216681, 12401345, 12814970 and 78 more]; CYP1B1 [PMID 15276085, 15479032, 15720144, 15958554, 17266178, 19666078 and 5 more]; CYP26A1 [PMID 17763283, 18059332]; CYP26B1 [PMID 17763283, 29379198]; CYP27A1 [PMID 8078928, 8443234, 8496670, 9215552, 9660774, 11408283 and 15 more]; CYP27B1 [PMID 12753408, 16494812, 21542014, 26704532]; CYP2A6 [PMID 11376561, 18212800, 28065790, 29673796, 35147423]; CYP2B6 [PMID 11216681, 15744755, 17301066, 17450221, 17618502, 17630318 and 43 more]; CYP2C19 [PMID 9714305, 11216681, 12538720, 15528032, 15744755, 15983630 and 54 more]; CYP2C9 [PMID 9378980, 10022265, 12401345, 15155557, 19457452, 19706323 and 13 more]; CYP2D6 [PMID 9378980, 10022265, 11216681, 15625333, 15744755, 16595712 and 62 more]; CYP2E1 [PMID 1302044, 9378980, 10022265, 10573527, 15051535, 15582351 and 14 more]; CYP3A4 [PMID 9378980, 10022265, 17079650, 19457452, 19487251, 19706323 and 19 more]; CYP3A5 [PMID 17079650, 21402134, 22302391, 23559866, 26302866, 34200499]; CYP4A11 [PMID 9378980, 10022265, 19457452, 19706323, 24759736, 25061110 and 4 more]; CYP7A1 [PMID 2407297, 2744357, 10809780, 12029625, 12815072, 15696852 and 3 more]; DCXR [PMID 9378980, 10022265, 19457452, 19706323, 24759736, 26372664 and 4 more]; DEK [PMID 14766238, 15304054, 15528032, 17079650, 17665966, 21682256 and 10 more]; DIO1 [PMID 16131326, 16935842, 17105838, 21565810, 23397585, 32223187]; DIO2 [PMID 23397585, 26004626, 32223187]; DIO3 [PMID 23397585, 32223187]; DUOX1 [PMID 27427241]; DUSP1 [PMID 15379866, 20388727, 21533553, 21803157, 21911040, 22171160].